Organism: Pseudomonas aeruginosa PAO1
Location: Cytoplasmic Membrane
General function: signal transduction, phosphorelay signal transduction system, phosphorylation
Specific function: phosphorelay sensor kinase activity, signal transducer activity, transferase activity, transferring phosphorus-containing groups

Protein: probable sensor/response regulator hybrid (PA2177)